Regulon: BglR regulon
Organism: Yersinia pestis KIM
Source: RegPrecise 3
Regulator type: Transcription factor
Regulation mode: repressor
Size: 9 genes in 2 operons
Method: comparative genomics reconstruction; positions are relative to the first gene's start codon
Biological process: Beta-glucosides utilization
Effector: Beta-glucoside
Regulator family: LacI
Regulator locus tag: y3567
Regulog: BglR - Enterobacteriales

Regulated operons:
- PF10091. Site: TTATAGAAACGTTTCTATTG at -62 (score 6.7). Genes: PF10091 (y3570): Six-hairpin glycosidase-like protein.
- bglD-cbpA-bglR-bglA-bglB-bglC-y3563-bglX. Site: CTAGTGAAACGTTTCTATTG at -34 (score 6.6). Genes: bglD (y3569): Predicted beta-glucoside ABC transport system, ATP-binding subunit; cbpA (y3568): Cellobiose phosphorylase (EC 2.4.1.-); bglR (y3567): Transcriptional regulator for beta-glucoside utilization, LacI family; bglA (y3566): Predicted beta-glucoside ABC transport system, sugar-binding protein; bglB (y3565): Predicted beta-glucoside ABC transport system, permease protein 1; bglC (y3564): Predicted beta-glucoside ABC transport system, permease protein 2; y3563: Putative exported protein precursor; bglX (y3562): Beta-glucosidase (EC 3.2.1.21).
